Enzyme: isohexenylglutaconyl-CoA hydratase
EC 4.2.1.57
Class: Lyases > Carbon-oxygen lyases > Hydro-lyases
Systematic name: 3-hydroxy-3-(4-methylpent-3-en-1-yl)glutaryl-CoA hydro-lyase [3-(4-methylpent-3-en-1-yl)pent-2-enedioyl-CoA-forming]
Also called: 3-hydroxy-3-isohexenylglutaryl-CoA-hydrolase; isohexenylglutaconyl coenzyme A hydratase; beta-isohexenylglutaconyl-CoA-hydratase; 3-hydroxy-3-(4-methylpent-3-en-1-yl)glutaryl-CoA hydro-lyase

[Reaction]
3-hydroxy-3-(4-methylpent-3-en-1-yl)glutaryl-CoA = 3-(4-methylpent-3-en-1-yl)pent-2-enedioyl-CoA + H2O

[Reactions in KEGG]
3-Hydroxy-3-(4-methylpent-3-en-1-yl)glutaryl-CoA <=> 3-(4-Methylpent-3-en-1-yl)pent-2-enedioyl-CoA + H2O (R03493)

[Substrates]
3-hydroxy-3-(4-methylpent-3-en-1-yl)glutaryl-CoA

[Products]
3-(4-methylpent-3-en-1-yl)pent-2-enedioyl-CoA; H2O

[Pathways]
Pinene, camphor and geraniol degradation (map00907)
Microbial metabolism in diverse environments (map01120)

[Comment]
Also acts on dimethylacryloyl-CoA and farnesoyl-CoA.

[Orthologs]
isohexenylglutaconyl-CoA hydratase (atuE, K13779)

[History]
EC 4.2.1.57 created 1972

[References]
SEUBERT W and FASS E. [STUDIES ON THE BACTERIAL DEGRADATION OF ISOPRENOIDS. IV. THE PURIFICATION AND PROPERTIES OF BETA-ISOHEXENYLGLUTACONYL-COA-HYDRATASE AND BETA-HYDROXY-BETA-ISOHEXENYLGLUTARYL-COA-LYASE.] Biochem Z 341:23-34 (1964) PMID:14339651
